# uncharacterized protein
KEGG ortholog K09770

Functional classification
KEGG Orthology (KO) > Not Included in Pathway or Brite > Poorly characterized > Function unknown

Genes in model organisms
Bacillus subtilis subsp. subtilis 168: yaaR

Cross-references
COG: COG1728
